Caption: Comprehensive metabolic pathways of non-volatile metabolites and enzymes. The left side of the small rectangle of the black border represents the content of the metabolite in FF Daqu, and the right side represents the content of the metabolite in CT Daqu. Red represents the higher content of the substance in the Daqu. The yellow rectangle and the blue rectangle represent the up-regulated expression and down-regulated expression of the enzyme, respectively. (For interpretation of the references to color in this figure legend, the reader is referred to the web version of this article.)
Paper: Bioturbation analysis of microbial communities and flavor metabolism in a high-yielding cellulase Bacillus subtilis biofortified Daqu. Yanbo Liu, et al. Food Chem X. 2024 Jun 30;22(NA). PMC11043814, F6
Pathway figure: Comprehensive metabolic pathways of non-volatile metabolites and enzymes
